One subsystem of ic_1306, a genome-scale metabolic model of Escherichia coli CFT073: 14 reactions and 14 genes.

reaction | equation | compartment | EC | gene rule | PMID
D-serine dehydrogenase | NADP+ + D-Serine <=> 2-Aminomalonate semialdehyde + H+ + NADPH | cytosol | - | C_RS09260 | -
L-serine dehydrogenase | NADP+ + L-Serine <=> 2-Aminomalonate semialdehyde + H+ + NADPH | cytosol | 1.1.1.276 | C_RS09260 | -
Glycerate kinase | ATP + (R)-Glycerate => D-Glycerate 2-phosphate + ADP + H+ | cytosol | 2.7.1.31, 2.7.1.165 | C_RS18405 | -
N-methyltryptophan oxidase | N-Methyltryptophan + H2O + O2 => Formaldehyde + Hydrogen peroxide + L-Tryptophan | cytosol | 1.5.3.2 | C_RS06225 | -
Phosphoglycerate dehydrogenase | 3-Phospho-D-glycerate + NAD+ => 3-Phosphohydroxypyruvate + H+ + NADH | cytosol | 1.1.1.95 | C_RS16590 | -
Phosphoserine transaminase | 3-Phosphohydroxypyruvate + L-Glutamate => 2-Oxoglutarate + O-Phospho-L-serine | cytosol | 2.6.1.52 | C_RS04930 | -
Phosphoserine phosphatase (L-serine) | H2O + O-Phospho-L-serine => Phosphate + L-Serine | cytosol | 3.1.3.3 | C_RS25860 | -
Glycine hydroxymethyltransferase, reversible | L-Serine + 5,6,7,8-Tetrahydrofolate <=> Glycine + H2O + 5,10-Methylenetetrahydrofolate | cytosol | 2.1.2.1 | C_RS14580 | -
Glycine C-acetyltransferase | Acetyl-CoA + Glycine <=> L-2-Amino-3-oxobutanoate + CoA | cytosol | 2.3.1.29, 2.3.1.37 | C_RS20970 | -
L-serine deaminase | L-Serine => Ammonium + Pyruvate | cytosol | 4.3.1.15, 4.3.1.19, 4.3.1.17 | C_RS18365 or C_RS10500 or C_RS10500 or C_RS21845 | -
Phospho-L-serine phosphatase (periplasmic) | H2O + O-Phospho-L-serine => Phosphate + L-Serine | periplasm | 3.1.3.3 | C_RS23880 | -
Sarcosine oxidase | H2O + O2 + Sarcosine => Formaldehyde + Glycine + Hydrogen peroxide | cytosol | 1.5.3.1 | C_RS06225 | -
D-serine deaminase | D-Serine => Ammonium + Pyruvate | cytosol | 4.3.1.18 | C_RS13760 | -
L-threonine dehydrogenase | NAD+ + L-Threonine => L-2-Amino-3-oxobutanoate + H+ + NADH | cytosol | 1.1.1.103 | C_RS20965 | -

Genes: C_RS09260, C_RS14580, C_RS18405, C_RS20970, C_RS06225, C_RS16590, C_RS23880, C_RS04930, C_RS25860, C_RS13760, C_RS18365, C_RS10500, C_RS21845, C_RS20965

Subsystem: Glycine and Serine Metabolism